Text mining of the figure suggests these Homo sapiens genes: MTOR, MT-TA, ELF2
Text mining of the figure suggests these Mus musculus genes: Mtor, mt-Ta, Elf2

Caption: Trp deficiency is sensed by the integrated stress kinase GCN2 that inhibits eIF-2α and alters translation. Through a distinct pathway, the lack of Trp sufficiency causes mTOR to be inactivated, leading to autophagy via LC3 de-repression and translational blockade via S6 kinase inactivation. D-1MT acts as a peculiar mimetic of Trp in the sufficiency pathway, thereby functionally reversing the effects of IDO on mTOR. The figure is modified from Metz et al. OncoImmunology 1, 1460–1468 (2012).
Paper: Indoleamine 2,3-dioxygenase pathways of pathgenic inflammation and immune escape in cancer. George C. Prendergast, et al. Cancer Immunol Immunother. ;63(7):721-735. PMC4384696, F5
Pathway figure: Indoleamine 2,3-dioxygenase pathways of pathgenic inflammation and immune escape in cancer
